Barium
Oryctolagus cuniculus, Comparative Toxicogenomics Database, MeSH D001464

Barium results in decreased activity of protein:
- SLC12A4 (PMID 10913127)

Interactions in context:
- Barium affects the reaction [KCNJ8 protein results in increased transport of Potassium] (PMID 11788443)
